Pathway figure: Steps involved in the regeneration of the visual chromophore
Paper: Retinoid dynamics in vision: from visual cycle biology to retina disease treatments. Jaclyn Swigris, et al. Pharmacol Ther. 2025 Sep;273(NA). PMC12352486, F2
Automatic matches of the figure's words to Homo sapiens gene names (unchecked): RBP4, STRA6, RPE65, RPE, RGR, RBP1, LRAT, RDH5, ABCA4, RDH12, RDH8

Caption: Enzymes are colored blue, and transport proteins are green. Abbreviations: atRAL (all-trans-retinal), 11cRAL (11-cis-retinal), atROL (all-trans-retinol), atREs (all-trans-retinyl esters), RPE (retinal pigment epithelium), and OS (photoreceptor outer segment). The canonical visual cycle occurs in RPE cells, which express key enzymes involved in this process, including LRAT, RPE65, and RDH5. RPE cells also facilitate the specific uptake of retinoids from circulation through STRA6, a receptor for RBP4. Following the photobleaching of rhodopsin, atRAL undergoes reduction to atROL, a reaction catalyzed by all-trans-retinol dehydrogenases (atRDHs), primarily RDH8 and RDH12. The resulting atROL is transported via IRBP to RPE cells, where it binds to RBP1. atROL is then esterified by LRAT to form atREs, such as all-trans-retinyl palmitate, which serves as a direct substrate for the retinol isomerase RPE65. RPE65 catalyzes the cleavage and isomerization of atREs, producing free fatty acids and 11cROL. RDH5 subsequently oxidizes 11cROL to 11cRAL, which binds to CRALBP for transport back to the OS via IRBP, completing the visual cycle and enabling rhodopsin regeneration. In addition to the classical visual cycle, the presence of RGR in the RPE and Müller cells facilitates the light-dependent (photic) visual chromophore regeneration pathway. atROL, generated from the reduction of photoisomerized visual chromophore, is shuttled from the OS of cones and rods to adjacent cells. Upon conversion to atRAL, it associates with RGR, enabling photoconversion to the 11-cis isomer. Created in BioRender (https://BioRender.com/8lgbdlk)
